Candidate Homo sapiens genes, from OCR of the figure and alias matching: IFNG, SIRPA, MARK1, MAPK4, TNF, STAT1, NCF2

Caption: Production of Nitric Oxide and Reactive Oxygen Species in Macrophages signaling pathways is predicted to be upregulated in EVPs from aged animals. Predicted up- and downregulation of mRNA targets in the cardiac hypertrophy signaling pathway. The red color indicates predicted upregulation while the green indicates predicted downregulation. The complete list of pathway targets and their predicted fold-change can be found in Supplementary Table S5.
Paper: Circulating Total Extracellular Vesicles Cargo Are Associated with Age-Related Oxidative Stress and Susceptibility to Cardiovascular Diseases: Exploratory Results from Microarray Data. Laura Reck Cechinel, et al. Biomedicines. 2023 Nov;11(11). PMC10669226, F4
Pathway figure: Production of Nitric Oxide and Reactive Oxygen Species in Macrophages signaling pathways is predicted to be upregulated in EVPs from aged animals
